SynGO synapse annotation of Igsf9b
GO-CAM causal activity model. Organism: Mus musculus.
Rationale: 9/11/2017 Pim Fig.3 IgSF9b mediates homophilic adhesion but is not sufficient to induce synapse formation (tested in HEK cells and recomb. Fc fused protein) Fig.4: IgSF9b knockdown reduces the number of VGAT-positive gephyrin clusters and the frequency of inhibitory synaptic transmission in interneurons.. Experimental description: Cell cultures are of rat origin and overexpressed IgSF9b is of mouse species. I selected the mouse species based on the species of the overexpressed protein. Literal from M&M "Hippocampal neuron cultures were obtained from rat embryonic day-18 (E18) embryos as described previously (Goslin and Banker 1991)". 9/11/2017 Pim - Overexpressed protein is of mouse species: "Full-length mouse IgSF9b (accession no. NM_001129787, original GenBank version, aa 1-1,441) was amplified by PCR from a mouse brain cDNA library (BD)"

Annotated activities:
1. activity of Igsf9b [RNAi, cell-based assay, confocal microscopy, over expression analysis, patch-clamp recording: PMID 23751499]
   part of: synaptic membrane adhesion (occurs in GABA-ergic synapse (part of hippocampal formation)) [PMID 23751499]

Gene products: Igsf9b